Reaction: (S)-ureidoglycolate [side 1] = (S)-ureidoglycolate [side 2]
Mass and charge balanced. Transport between compartments.
Compounds:
- (S)-ureidoglycolate (MNXM733673; chebi:57296), C3H5N2O4, charge -1, SMILES NC(=O)N[C@@H](O)C(=O)[O-]

The same reaction in each source database:
- BiGG: (-)-Ureidoglycolate [model boundary] = (-)-Ureidoglycolate [mitochondrion]
- VMH: V3(Neuac)2-Gb5Cer ((Gal)3 (GalNAc)1 (Glc)1 (Neu5Ac)2 (Cer)1) [cytosol] => V3(Neuac)2-Gb5Cer ((Gal)3 (GalNAc)1 (Glc)1 (Neu5Ac)2 (Cer)1) [extracellular]

Names: DM urdglyc

Source identifiers: BiGG DM_urdglyc_m, VMH HMR_9647
MetaNetX MNXR142790
